Drug: Fluocortin butyl (USAN)
KEGG drug D04217

Properties:
* Formula: C26H35FO5
* Exact mass: 446.2469
* Mol weight: 446.55

Efficacy:
* Anti-inflammatory, Glucocorticoid receptor agonist

Targets:
* NR3C1 (GR)

Pathways of the targets:
* Neuroactive ligand-receptor interaction (hsa04080)

Class:
* Anti-inflammatory
* DG01955  Corticosteroid
* DG02068  Glucocorticoid

Classification:
* Anatomical Therapeutic Chemical (ATC) classification > D DERMATOLOGICALS > D07 CORTICOSTEROIDS, DERMATOLOGICAL PREPARATIONS > D07A CORTICOSTEROIDS, PLAIN > D07AB Corticosteroids, moderately potent (group II) > D07AB04 Fluocortin
* Drug groups > Anti-inflammatory > DG01955  Corticosteroid > DG02068  Glucocorticoid > DG00413  Fluocortin
* Target-based classification of drugs > Nuclear receptors > Estrogen like receptors > 3-Ketosteroid receptor > NR3C1 (GR)

Comment:
* ATC code: D07AB04
* Chemical structure group: DG00413

Cross-references:
* CAS: 41767-29-7
* PubChem: 47206163
* LigandBox: D04217
* NIKKAJI: J16.527A
